naphthalene
Rattus norvegicus, Comparative Toxicogenomics Database, MeSH C031721

Naphthalene analog results in increased expression of mRNA:
- A2m, Akr1b15, Akr7a3, Areg, Atrx, Calcb, Capn13, Cdk1, Cenpw, Cks2, Clca1, Clca4l, Copg2, Eif3a, Enc1, Gclc, Gdf15, Ggt1, Hmox1, Ier3, Igfbp3, Maff, Nipsnap3b, Nrg1, Pbsn, Pclaf, Reg3a, Reg3b, Slc40a1, Slc4a7, Slc7a11, Srxn1, Sval2, Tmeff1, Txnrd1, Ubd (PMID 24976557)

Naphthalene analog results in decreased expression of mRNA:
- Adamts15, Adgra1, Adh1c, Adra2c, Aox4, Bpifb4, Bpifb6, Chad, Cldn1, Gfra3, Glrb, Gpha2, Hsd17b6, Jam2, Kcnj16, Mmel1, Muc1, Mup5, Myl11, Nrgn, Or7a38e, Phf24, Pla2g3, Pon1, Rhag, Slc22a2, Slc45a3, Slc9a3, Sult1a1, Tgm2, Tnnt1 (PMID 24976557)

Naphthalene results in increased expression of mRNA:
- Gclc, Hmox1, Nqo1 (PMID 24563378)

Naphthalene results in increased cleavage of protein:
- Cryaa (PMID 20597648)

Naphthalene results in increased activity of protein:
- Nqo1 (PMID 16906435)

Interactions in context:
- naphthalene inhibits the reaction [Metribolone binds to AR protein] (PMID 3695475)
- Thioctic Acid inhibits the reaction [naphthalene results in increased cleavage of CRYAA protein] (PMID 20597648)
- CYP2F2 protein results in increased abundance of naphthalene metabolite (PMID 15509722)

Effects on cell and tissue processes:
- naphthalene results in decreased ATP biosynthetic process, in Hepatocytes (PMID 24361489)
- naphthalene results in decreased ATP biosynthetic process, in Lung (PMID 24361489)
- naphthalene results in decreased cell population proliferation, in Hepatocytes (PMID 24361489)
- naphthalene results in decreased glutathione biosynthetic process, in Hepatocytes (PMID 24361489)
- naphthalene results in decreased glutathione biosynthetic process, in Lung (PMID 24361489)
